MIBiG BGC0003295: Chersinamycin

Organism: Micromonospora chersina strain DSM 44154 (NCBI taxon 47854)
Biosynthetic class: NRPS, Type I; PKS, Type III
Locus: FMIB01000002, positions 49574-138701. Evidence linking the locus to the compound: Knock-out studies [doi:10.1002/cbic.202000555]; Correlation of genomic and metabolomic data [doi:10.1002/cbic.202000555]
Annotation: completeness unknown, quality questionable.

Compounds
- Chersinamycin: C119H158ClN21O41, 2574.1000 Da; SMILES CC(C)CCCCCCC(=O)N[C@H](CC(N)=O)C(=O)N[C@@H]1C(=O)N[C@H](C2=CC=C(O)C=C2)C(=O)N[C@H](CCCN)C(=O)N[C@H]([C@@H](C)O)C(=O)N[C@@H](C2=CC=C(O)C=C2)C(=O)N[C@H](C2=CC=C(O)C=C2)C(=O)N[C@@H]([C@H](C)O)C(=O)N[C@@H](CC2=CC=CC=C2)C(=O)N[C@H](CCCN)C(=O)N[C@@H](C2=CC=C(O[C@H]3O[C@H](CO)[C@@H](O)[C@H](O)[C@@H]3O[C@H]3O[C@H](CO)[C@@H](O)[C@H](O)[C@@H]3O)C=C2)C(=O)N[C@H]([C@@H](C)O)C(=O)N[C@@H](C2=CC(O)=CC(O)=C2)C(=O)NCC(=O)N[C@@H](C(C)C)C(=O)N[C@H](C)C(=O)N[C@@H](C2=CC(Cl)=C(O)C=C2)C(=O)O[C@@H]1C(N)=O; bioactivity: Antibiotic (antibacterial), Antibiotic (antibacterial) (tested, not observed); structure evidence: Mass spectrometry [doi:10.1002/cbic.202000555]; database ids npatlas:NPA034945

References: doi:10.1002/cbic.202000555, doi:10.1002/CBIC.202000555